heptanoate + ATP + CoA = heptanoyl-CoA + AMP + diphosphate
Rhea reaction RHEA:44088

Left side:
- heptanoate: CHEBI:32362; formula C7H13O2, charge -1; SMILES CCCCCCC(=O)[O-]
- ATP [ATP(4−)]: CHEBI:30616; formula C10H12N5O13P3, charge -4; SMILES Nc1ncnc2c1ncn2[C@@H]1O[C@H](COP(=O)([O-])OP(=O)([O-])OP(=O)([O-])[O-])[C@@H](O)[C@H]1O
- CoA [coenzyme A(4−)]: CHEBI:57287; formula C21H32N7O16P3S, charge -4; SMILES CC(C)(COP(=O)([O-])OP(=O)([O-])OC[C@H]1O[C@@H](n2cnc3c(N)ncnc32)[C@H](O)[C@@H]1OP(=O)([O-])[O-])[C@@H](O)C(=O)NCCC(=O)NCCS
Right side:
- heptanoyl-CoA [heptanoyl-CoA(4−)]: CHEBI:78811; formula C28H44N7O17P3S, charge -4; SMILES CCCCCCC(=O)SCCNC(=O)CCNC(=O)[C@H](O)C(C)(C)COP(=O)([O-])OP(=O)([O-])OC[C@H]1O[C@@H](n2cnc3c(N)ncnc32)[C@H](O)[C@@H]1OP(=O)([O-])[O-]
- AMP [adenosine 5'-monophosphate(2−)]: CHEBI:456215; formula C10H12N5O7P, charge -2; SMILES Nc1ncnc2c1ncn2[C@@H]1O[C@H](COP(=O)([O-])[O-])[C@@H](O)[C@H]1O
- diphosphate [diphosphate(3−)]: CHEBI:33019; formula HO7P2, charge -3; SMILES O=P([O-])([O-])OP(=O)([O-])O
Reaction SMILES (left to right): CCCCCCC(=O)[O-].NC1=NC=NC2=C1N=CN2[C@@H]1O[C@H](COP(=O)([O-])OP(=O)([O-])OP(=O)([O-])[O-])[C@@H](O)[C@H]1O.CC(C)(COP(=O)([O-])OP(=O)([O-])OC[C@H]1O[C@@H](N2C=NC3=C2N=CN=C3N)[C@H](O)[C@@H]1OP(=O)([O-])[O-])[C@@H](O)C(=O)NCCC(=O)NCCS>>CCCCCCC(=O)SCCNC(=O)CCNC(=O)[C@H](O)C(C)(C)COP(=O)([O-])OP(=O)([O-])OC[C@H]1O[C@@H](N2C=NC3=C2N=CN=C3N)[C@H](O)[C@@H]1OP(=O)([O-])[O-].NC1=NC=NC2=C1N=CN2[C@@H]1O[C@H](COP(=O)([O-])[O-])[C@@H](O)[C@H]1O.O=P([O-])([O-])OP(=O)([O-])O
Status: approved, chemically balanced.
Gene Ontology function: GO:0031956 medium-chain fatty acid-CoA ligase activity
Specific form of: a medium-chain fatty acid + ATP + CoA = a medium-chain fatty acyl-CoA + AMP + diphosphate (RHEA:48340)

Enzymes curated in Swiss-Prot (4 proteins, 3 organisms):
- Arabidopsis thaliana (Mouse-ear cress): 4CLL6, 4-coumarate--CoA ligase-like 6 (Q84P24; physiological direction left-to-right; experimental; PMID:18267944); 4CLL7, 4-coumarate--CoA ligase-like 7 (Q9M0X9; physiological direction left-to-right; experimental; PMID:18267944)
- Mycobacterium avium: mig, Medium-chain acyl-CoA ligase Mig (O33855; physiological direction left-to-right; experimental; PMID:11690636)
- Saccharomyces cerevisiae (strain ATCC 204508 / S288c) (Baker's yeast): FAA2, Long-chain-fatty-acid--CoA ligase 2 (P39518; physiological direction left-to-right; experimental; PMID:8206942)

Literature: PMID:18267944, PMID:8206942
